Collagen type IV trimer variant 2
Organism: Mus musculus
Complex Portal accession: CPX-2960
Also called: Type IV collagen variant 2
Assembly: Heterotrimer.

Basement membranes are formed by a fine network of collagen IV fibres that are laced together and entrap large associated molecules.

Properties: This assembly process requires lateral interactions between triple helices at two levels. In the short N-terminal triple-helical 7S domain, four triple helical domains from four different molecules assemble head to tail to form the structure known as a spider whose legs are made of a long triple helical region made of several triple helical domains interrupted by short nontriple helical sequences. In the tissue the molecules interact laterally by this region in a staggered fashion. Finally, interactions of nontriple helical COOH-terminal NC1 domains (IPR001442) to form dimers are responsible for tail-to-tail binding of type IV molecules.

Gene Ontology: collagen fibril organization (GO:0030199); collagen type IV trimer (GO:0005587); extracellular matrix structural constituent (GO:0005201)

Components:
Col4a6 (UniProt B1AVK5), 1 copy
Col4a5 (Collagen alpha-5(IV) chain, UniProt Q63ZW6), 2 copies

Evidence: biological system reconstruction evidence based on inference from background scientific knowledge used in manual assertion (ECO:0005547)
References: PMID 1916105, PMID 17876790, PMID 29853175